Organism: Homo sapiens
Source: CollecTRI
Content: signed transcription factor to target gene interactions collected from curated and text-mined resources

Repressed targets (1):
- HSPA4 (heat shock protein family A (Hsp70) member 4): TRRUST; PMID 9710587

Transcription factor: CREG1 (cellular repressor of E1A stimulated genes 1)
